MNXR166579: reaction in the MetaNetX namespace

Reaction: a menaquinone (MNXM1088960) + trimethylamine (MNXM1094294) + H2O (WATER) = a menaquinol (MNXM1088961) + trimethylamine N-oxide (MNXM736072)
Not balanced or not checked.

The same reaction in each source database:
- Rhea 29271: trimethylamine N-oxide + a menaquinol + H(+) = trimethylamine + a menaquinone + H2O
